Curated chemical-gene interactions, Comparative Toxicogenomics Database (part 48 of 110)
Organism: Homo sapiens

- [NOG protein co-treated with Phenylmercuric Acetate co-treated with the compound co-treated with 4-(5-benzo(1,3)dioxol-5-yl-4-pyridin-2-yl-1H-imidazol-2-yl)benzamide] results in increased expression of KIAA0319 mRNA (PMID 27188386)
- [NOG protein co-treated with Valproic Acid co-treated with the compound co-treated with 4-(5-benzo(1,3)dioxol-5-yl-4-pyridin-2-yl-1H-imidazol-2-yl)benzamide] results in increased expression of KIAA0408 mRNA (PMID 27188386)
- [NOG protein co-treated with Valproic Acid co-treated with the compound co-treated with 4-(5-benzo(1,3)dioxol-5-yl-4-pyridin-2-yl-1H-imidazol-2-yl)benzamide] results in increased expression of KIAA0930 mRNA (PMID 27188386)
- [NOG protein co-treated with Valproic Acid co-treated with the compound co-treated with 4-(5-benzo(1,3)dioxol-5-yl-4-pyridin-2-yl-1H-imidazol-2-yl)benzamide] results in decreased expression of KIAA1191 mRNA (PMID 27188386)
- [NOG protein co-treated with entinostat co-treated with the compound co-treated with 4-(5-benzo(1,3)dioxol-5-yl-4-pyridin-2-yl-1H-imidazol-2-yl)benzamide] results in increased expression of KIAA1217 mRNA (PMID 27188386)
- [NOG protein co-treated with mercuric bromide co-treated with the compound co-treated with 4-(5-benzo(1,3)dioxol-5-yl-4-pyridin-2-yl-1H-imidazol-2-yl)benzamide] results in increased expression of KIAA1217 mRNA (PMID 27188386)
- [NOG protein co-treated with Phenylmercuric Acetate co-treated with the compound co-treated with 4-(5-benzo(1,3)dioxol-5-yl-4-pyridin-2-yl-1H-imidazol-2-yl)benzamide] results in increased expression of KIAA1217 mRNA (PMID 27188386)
- [NOG protein co-treated with Panobinostat co-treated with the compound co-treated with 4-(5-benzo(1,3)dioxol-5-yl-4-pyridin-2-yl-1H-imidazol-2-yl)benzamide] results in decreased expression of KIAA1549 mRNA (PMID 27188386)
- [NOG protein co-treated with belinostat co-treated with the compound co-treated with 4-(5-benzo(1,3)dioxol-5-yl-4-pyridin-2-yl-1H-imidazol-2-yl)benzamide] results in decreased expression of KIAA1549L mRNA (PMID 27188386)
- [NOG protein co-treated with Phenylmercuric Acetate co-treated with the compound co-treated with 4-(5-benzo(1,3)dioxol-5-yl-4-pyridin-2-yl-1H-imidazol-2-yl)benzamide] results in decreased expression of KIAA1549L mRNA (PMID 27188386)
- [NOG protein co-treated with trichostatin A co-treated with the compound co-treated with 4-(5-benzo(1,3)dioxol-5-yl-4-pyridin-2-yl-1H-imidazol-2-yl)benzamide] results in decreased expression of KIAA1671 mRNA (PMID 27188386)
- [NOG protein co-treated with Panobinostat co-treated with the compound co-treated with 4-(5-benzo(1,3)dioxol-5-yl-4-pyridin-2-yl-1H-imidazol-2-yl)benzamide] results in increased expression of KIAA1755 mRNA (PMID 27188386)
- [NOG protein co-treated with trichostatin A co-treated with the compound co-treated with 4-(5-benzo(1,3)dioxol-5-yl-4-pyridin-2-yl-1H-imidazol-2-yl)benzamide] results in increased expression of KIAA1755 mRNA (PMID 27188386)
- [NOG protein co-treated with Vorinostat co-treated with the compound co-treated with 4-(5-benzo(1,3)dioxol-5-yl-4-pyridin-2-yl-1H-imidazol-2-yl)benzamide] results in increased expression of KIAA1755 mRNA (PMID 27188386)
- [NOG protein co-treated with trichostatin A co-treated with the compound co-treated with 4-(5-benzo(1,3)dioxol-5-yl-4-pyridin-2-yl-1H-imidazol-2-yl)benzamide] results in decreased expression of KIAA1958 mRNA (PMID 27188386)
- [NOG protein co-treated with Valproic Acid co-treated with the compound co-treated with 4-(5-benzo(1,3)dioxol-5-yl-4-pyridin-2-yl-1H-imidazol-2-yl)benzamide] results in decreased expression of KIAA1958 mRNA (PMID 27188386)
- [NOG protein co-treated with Phenylmercuric Acetate co-treated with the compound co-treated with 4-(5-benzo(1,3)dioxol-5-yl-4-pyridin-2-yl-1H-imidazol-2-yl)benzamide] results in decreased expression of KICS2 mRNA (PMID 27188386)
- [NOG protein co-treated with Phenylmercuric Acetate co-treated with the compound co-treated with 4-(5-benzo(1,3)dioxol-5-yl-4-pyridin-2-yl-1H-imidazol-2-yl)benzamide] results in increased expression of KIDINS220 mRNA (PMID 27188386)
- [NOG protein co-treated with Phenylmercuric Acetate co-treated with the compound co-treated with 4-(5-benzo(1,3)dioxol-5-yl-4-pyridin-2-yl-1H-imidazol-2-yl)benzamide] results in decreased expression of KIF13A mRNA (PMID 27188386)
- [NOG protein co-treated with trichostatin A co-treated with the compound co-treated with 4-(5-benzo(1,3)dioxol-5-yl-4-pyridin-2-yl-1H-imidazol-2-yl)benzamide] results in decreased expression of KIF13A mRNA (PMID 27188386)
- [NOG protein co-treated with Valproic Acid co-treated with the compound co-treated with 4-(5-benzo(1,3)dioxol-5-yl-4-pyridin-2-yl-1H-imidazol-2-yl)benzamide] results in decreased expression of KIF13A mRNA (PMID 27188386)
- [NOG protein co-treated with Vorinostat co-treated with the compound co-treated with 4-(5-benzo(1,3)dioxol-5-yl-4-pyridin-2-yl-1H-imidazol-2-yl)benzamide] results in decreased expression of KIF13A mRNA (PMID 27188386)
- [NOG protein co-treated with entinostat co-treated with the compound co-treated with 4-(5-benzo(1,3)dioxol-5-yl-4-pyridin-2-yl-1H-imidazol-2-yl)benzamide] results in decreased expression of KIF15 mRNA (PMID 27188386)
- [NOG protein co-treated with Phenylmercuric Acetate co-treated with the compound co-treated with 4-(5-benzo(1,3)dioxol-5-yl-4-pyridin-2-yl-1H-imidazol-2-yl)benzamide] results in decreased expression of KIF15 mRNA (PMID 27188386)
- [NOG protein co-treated with Valproic Acid co-treated with the compound co-treated with 4-(5-benzo(1,3)dioxol-5-yl-4-pyridin-2-yl-1H-imidazol-2-yl)benzamide] results in increased expression of KIF16B mRNA (PMID 27188386)
- [NOG protein co-treated with trichostatin A co-treated with the compound co-treated with 4-(5-benzo(1,3)dioxol-5-yl-4-pyridin-2-yl-1H-imidazol-2-yl)benzamide] results in decreased expression of KIF18A mRNA (PMID 27188386)
- [NOG protein co-treated with entinostat co-treated with the compound co-treated with 4-(5-benzo(1,3)dioxol-5-yl-4-pyridin-2-yl-1H-imidazol-2-yl)benzamide] results in increased expression of KIF1A mRNA (PMID 27188386)
- [NOG protein co-treated with mercuric bromide co-treated with the compound co-treated with 4-(5-benzo(1,3)dioxol-5-yl-4-pyridin-2-yl-1H-imidazol-2-yl)benzamide] results in increased expression of KIF1A mRNA (PMID 27188386)
- [NOG protein co-treated with methylmercuric chloride co-treated with the compound co-treated with 4-(5-benzo(1,3)dioxol-5-yl-4-pyridin-2-yl-1H-imidazol-2-yl)benzamide] results in increased expression of KIF1A mRNA (PMID 27188386)
- [NOG protein co-treated with p-Chloromercuribenzoic Acid co-treated with the compound co-treated with 4-(5-benzo(1,3)dioxol-5-yl-4-pyridin-2-yl-1H-imidazol-2-yl)benzamide] results in increased expression of KIF1A mRNA (PMID 27188386)
- [NOG protein co-treated with Phenylmercuric Acetate co-treated with the compound co-treated with 4-(5-benzo(1,3)dioxol-5-yl-4-pyridin-2-yl-1H-imidazol-2-yl)benzamide] results in increased expression of KIF1A mRNA (PMID 27188386)
- [NOG protein co-treated with trichostatin A co-treated with the compound co-treated with 4-(5-benzo(1,3)dioxol-5-yl-4-pyridin-2-yl-1H-imidazol-2-yl)benzamide] results in decreased expression of KIF21A mRNA (PMID 27188386)
- [NOG protein co-treated with Phenylmercuric Acetate co-treated with the compound co-treated with 4-(5-benzo(1,3)dioxol-5-yl-4-pyridin-2-yl-1H-imidazol-2-yl)benzamide] results in decreased expression of KIF21B mRNA (PMID 27188386)
- [NOG protein co-treated with p-Chloromercuribenzoic Acid co-treated with the compound co-treated with 4-(5-benzo(1,3)dioxol-5-yl-4-pyridin-2-yl-1H-imidazol-2-yl)benzamide] results in increased expression of KIF25-AS1 mRNA (PMID 27188386)
- [NOG protein co-treated with Valproic Acid co-treated with the compound co-treated with 4-(5-benzo(1,3)dioxol-5-yl-4-pyridin-2-yl-1H-imidazol-2-yl)benzamide] results in decreased expression of KIF25-AS1 mRNA (PMID 27188386)
- [NOG protein co-treated with Phenylmercuric Acetate co-treated with the compound co-treated with 4-(5-benzo(1,3)dioxol-5-yl-4-pyridin-2-yl-1H-imidazol-2-yl)benzamide] results in decreased expression of KIF26A mRNA (PMID 27188386)
- [NOG protein co-treated with trichostatin A co-treated with the compound co-treated with 4-(5-benzo(1,3)dioxol-5-yl-4-pyridin-2-yl-1H-imidazol-2-yl)benzamide] results in decreased expression of KIF26A mRNA (PMID 27188386)
- [NOG protein co-treated with Valproic Acid co-treated with the compound co-treated with 4-(5-benzo(1,3)dioxol-5-yl-4-pyridin-2-yl-1H-imidazol-2-yl)benzamide] results in decreased expression of KIF26A mRNA (PMID 27188386)
- [NOG protein co-treated with Vorinostat co-treated with the compound co-treated with 4-(5-benzo(1,3)dioxol-5-yl-4-pyridin-2-yl-1H-imidazol-2-yl)benzamide] results in decreased expression of KIF26A mRNA (PMID 27188386)
- [NOG protein co-treated with entinostat co-treated with the compound co-treated with 4-(5-benzo(1,3)dioxol-5-yl-4-pyridin-2-yl-1H-imidazol-2-yl)benzamide] results in decreased expression of KIF28P mRNA (PMID 27188386)
- [NOG protein co-treated with Panobinostat co-treated with the compound co-treated with 4-(5-benzo(1,3)dioxol-5-yl-4-pyridin-2-yl-1H-imidazol-2-yl)benzamide] results in decreased expression of KIF28P mRNA (PMID 27188386)
- [NOG protein co-treated with Valproic Acid co-treated with the compound co-treated with 4-(5-benzo(1,3)dioxol-5-yl-4-pyridin-2-yl-1H-imidazol-2-yl)benzamide] results in decreased expression of KIF28P mRNA (PMID 27188386)
- [NOG protein co-treated with Phenylmercuric Acetate co-treated with the compound co-treated with 4-(5-benzo(1,3)dioxol-5-yl-4-pyridin-2-yl-1H-imidazol-2-yl)benzamide] results in decreased expression of KIF2C mRNA (PMID 27188386)
- [NOG protein co-treated with Valproic Acid co-treated with the compound co-treated with 4-(5-benzo(1,3)dioxol-5-yl-4-pyridin-2-yl-1H-imidazol-2-yl)benzamide] results in decreased expression of KIF3C mRNA (PMID 27188386)
- [NOG protein co-treated with Phenylmercuric Acetate co-treated with the compound co-treated with 4-(5-benzo(1,3)dioxol-5-yl-4-pyridin-2-yl-1H-imidazol-2-yl)benzamide] results in decreased expression of KIF5A mRNA (PMID 27188386)
- [NOG protein co-treated with p-Chloromercuribenzoic Acid co-treated with the compound co-treated with 4-(5-benzo(1,3)dioxol-5-yl-4-pyridin-2-yl-1H-imidazol-2-yl)benzamide] results in increased expression of KIF5C mRNA (PMID 27188386)
- [NOG protein co-treated with Valproic Acid co-treated with the compound co-treated with 4-(5-benzo(1,3)dioxol-5-yl-4-pyridin-2-yl-1H-imidazol-2-yl)benzamide] results in increased expression of KIF6 mRNA (PMID 27188386)
- [NOG protein co-treated with Vorinostat co-treated with the compound co-treated with 4-(5-benzo(1,3)dioxol-5-yl-4-pyridin-2-yl-1H-imidazol-2-yl)benzamide] results in increased expression of KIF6 mRNA (PMID 27188386)
- [NOG protein co-treated with Panobinostat co-treated with the compound co-treated with 4-(5-benzo(1,3)dioxol-5-yl-4-pyridin-2-yl-1H-imidazol-2-yl)benzamide] results in increased expression of KIFAP3 mRNA (PMID 27188386)
- [NOG protein co-treated with trichostatin A co-treated with the compound co-treated with 4-(5-benzo(1,3)dioxol-5-yl-4-pyridin-2-yl-1H-imidazol-2-yl)benzamide] results in increased expression of KIFAP3 mRNA (PMID 27188386)
- [NOG protein co-treated with Valproic Acid co-treated with the compound co-treated with 4-(5-benzo(1,3)dioxol-5-yl-4-pyridin-2-yl-1H-imidazol-2-yl)benzamide] results in increased expression of KIFAP3 mRNA (PMID 27188386)
- [NOG protein co-treated with Valproic Acid co-treated with the compound co-treated with 4-(5-benzo(1,3)dioxol-5-yl-4-pyridin-2-yl-1H-imidazol-2-yl)benzamide] results in increased expression of KIFC2 mRNA (PMID 27188386)
- [NOG protein co-treated with Phenylmercuric Acetate co-treated with the compound co-treated with 4-(5-benzo(1,3)dioxol-5-yl-4-pyridin-2-yl-1H-imidazol-2-yl)benzamide] results in increased expression of KIFC3 mRNA (PMID 27188386)
- [NOG protein co-treated with entinostat co-treated with the compound co-treated with 4-(5-benzo(1,3)dioxol-5-yl-4-pyridin-2-yl-1H-imidazol-2-yl)benzamide] results in decreased expression of KIRREL1 mRNA (PMID 27188386)
- [NOG protein co-treated with Valproic Acid co-treated with the compound co-treated with 4-(5-benzo(1,3)dioxol-5-yl-4-pyridin-2-yl-1H-imidazol-2-yl)benzamide] results in decreased expression of KIRREL1 mRNA (PMID 27188386)
- [NOG protein co-treated with p-Chloromercuribenzoic Acid co-treated with the compound co-treated with 4-(5-benzo(1,3)dioxol-5-yl-4-pyridin-2-yl-1H-imidazol-2-yl)benzamide] results in decreased expression of KIRREL2 mRNA (PMID 27188386)
- [NOG protein co-treated with Phenylmercuric Acetate co-treated with the compound co-treated with 4-(5-benzo(1,3)dioxol-5-yl-4-pyridin-2-yl-1H-imidazol-2-yl)benzamide] results in decreased expression of KIRREL2 mRNA (PMID 27188386)
- [NOG protein co-treated with Valproic Acid co-treated with the compound co-treated with 4-(5-benzo(1,3)dioxol-5-yl-4-pyridin-2-yl-1H-imidazol-2-yl)benzamide] results in increased expression of KIRREL3 mRNA (PMID 27188386)
- [NOG protein co-treated with entinostat co-treated with the compound co-treated with 4-(5-benzo(1,3)dioxol-5-yl-4-pyridin-2-yl-1H-imidazol-2-yl)benzamide] results in increased expression of KISS1R mRNA (PMID 27188386)
- [NOG protein co-treated with Panobinostat co-treated with the compound co-treated with 4-(5-benzo(1,3)dioxol-5-yl-4-pyridin-2-yl-1H-imidazol-2-yl)benzamide] results in increased expression of KISS1R mRNA (PMID 27188386)
- [NOG protein co-treated with Valproic Acid co-treated with the compound co-treated with 4-(5-benzo(1,3)dioxol-5-yl-4-pyridin-2-yl-1H-imidazol-2-yl)benzamide] results in increased expression of KISS1R mRNA (PMID 27188386)
- [NOG protein co-treated with entinostat co-treated with the compound co-treated with 4-(5-benzo(1,3)dioxol-5-yl-4-pyridin-2-yl-1H-imidazol-2-yl)benzamide] results in increased expression of KIT mRNA (PMID 27188386)
- [NOG protein co-treated with Panobinostat co-treated with the compound co-treated with 4-(5-benzo(1,3)dioxol-5-yl-4-pyridin-2-yl-1H-imidazol-2-yl)benzamide] results in increased expression of KIT mRNA (PMID 27188386)
- [NOG protein co-treated with trichostatin A co-treated with the compound co-treated with 4-(5-benzo(1,3)dioxol-5-yl-4-pyridin-2-yl-1H-imidazol-2-yl)benzamide] results in increased expression of KIT mRNA (PMID 27188386)
- [NOG protein co-treated with Valproic Acid co-treated with the compound co-treated with 4-(5-benzo(1,3)dioxol-5-yl-4-pyridin-2-yl-1H-imidazol-2-yl)benzamide] results in increased expression of KIT mRNA (PMID 27188386)
- [NOG protein co-treated with Vorinostat co-treated with the compound co-treated with 4-(5-benzo(1,3)dioxol-5-yl-4-pyridin-2-yl-1H-imidazol-2-yl)benzamide] results in increased expression of KIT mRNA (PMID 27188386)
- [NOG protein co-treated with entinostat co-treated with the compound co-treated with 4-(5-benzo(1,3)dioxol-5-yl-4-pyridin-2-yl-1H-imidazol-2-yl)benzamide] results in increased expression of KITLG mRNA (PMID 27188386)
- [NOG protein co-treated with mercuric bromide co-treated with the compound co-treated with 4-(5-benzo(1,3)dioxol-5-yl-4-pyridin-2-yl-1H-imidazol-2-yl)benzamide] results in increased expression of KITLG mRNA (PMID 27188386)
- [NOG protein co-treated with Panobinostat co-treated with the compound co-treated with 4-(5-benzo(1,3)dioxol-5-yl-4-pyridin-2-yl-1H-imidazol-2-yl)benzamide] results in increased expression of KITLG mRNA (PMID 27188386)
- [NOG protein co-treated with Phenylmercuric Acetate co-treated with the compound co-treated with 4-(5-benzo(1,3)dioxol-5-yl-4-pyridin-2-yl-1H-imidazol-2-yl)benzamide] results in increased expression of KITLG mRNA (PMID 27188386)
- [NOG protein co-treated with trichostatin A co-treated with the compound co-treated with 4-(5-benzo(1,3)dioxol-5-yl-4-pyridin-2-yl-1H-imidazol-2-yl)benzamide] results in increased expression of KITLG mRNA (PMID 27188386)
- [NOG protein co-treated with Valproic Acid co-treated with the compound co-treated with 4-(5-benzo(1,3)dioxol-5-yl-4-pyridin-2-yl-1H-imidazol-2-yl)benzamide] results in increased expression of KITLG mRNA (PMID 27188386)
- [NOG protein co-treated with Vorinostat co-treated with the compound co-treated with 4-(5-benzo(1,3)dioxol-5-yl-4-pyridin-2-yl-1H-imidazol-2-yl)benzamide] results in increased expression of KITLG mRNA (PMID 27188386)
- [NOG protein co-treated with entinostat co-treated with the compound co-treated with 4-(5-benzo(1,3)dioxol-5-yl-4-pyridin-2-yl-1H-imidazol-2-yl)benzamide] results in decreased expression of KIZ mRNA (PMID 27188386)
- [NOG protein co-treated with Panobinostat co-treated with the compound co-treated with 4-(5-benzo(1,3)dioxol-5-yl-4-pyridin-2-yl-1H-imidazol-2-yl)benzamide] results in decreased expression of KIZ mRNA (PMID 27188386)
- [NOG protein co-treated with Phenylmercuric Acetate co-treated with the compound co-treated with 4-(5-benzo(1,3)dioxol-5-yl-4-pyridin-2-yl-1H-imidazol-2-yl)benzamide] results in decreased expression of KIZ mRNA (PMID 27188386)
- [NOG protein co-treated with trichostatin A co-treated with the compound co-treated with 4-(5-benzo(1,3)dioxol-5-yl-4-pyridin-2-yl-1H-imidazol-2-yl)benzamide] results in decreased expression of KIZ mRNA (PMID 27188386)
- [NOG protein co-treated with Valproic Acid co-treated with the compound co-treated with 4-(5-benzo(1,3)dioxol-5-yl-4-pyridin-2-yl-1H-imidazol-2-yl)benzamide] results in decreased expression of KIZ mRNA (PMID 27188386)
- [NOG protein co-treated with mercuric bromide co-treated with the compound co-treated with 4-(5-benzo(1,3)dioxol-5-yl-4-pyridin-2-yl-1H-imidazol-2-yl)benzamide] results in decreased expression of KLF11 mRNA (PMID 27188386)
- [NOG protein co-treated with Phenylmercuric Acetate co-treated with the compound co-treated with 4-(5-benzo(1,3)dioxol-5-yl-4-pyridin-2-yl-1H-imidazol-2-yl)benzamide] results in decreased expression of KLF11 mRNA (PMID 27188386)
- [NOG protein co-treated with Valproic Acid co-treated with the compound co-treated with 4-(5-benzo(1,3)dioxol-5-yl-4-pyridin-2-yl-1H-imidazol-2-yl)benzamide] results in decreased expression of KLF11 mRNA (PMID 27188386)
- [NOG protein co-treated with Valproic Acid co-treated with the compound co-treated with 4-(5-benzo(1,3)dioxol-5-yl-4-pyridin-2-yl-1H-imidazol-2-yl)benzamide] results in increased expression of KLF12 mRNA (PMID 27188386)
- [NOG protein co-treated with entinostat co-treated with the compound co-treated with 4-(5-benzo(1,3)dioxol-5-yl-4-pyridin-2-yl-1H-imidazol-2-yl)benzamide] results in increased expression of KLF15 mRNA (PMID 27188386)
- [NOG protein co-treated with Panobinostat co-treated with the compound co-treated with 4-(5-benzo(1,3)dioxol-5-yl-4-pyridin-2-yl-1H-imidazol-2-yl)benzamide] results in increased expression of KLF15 mRNA (PMID 27188386)
- [NOG protein co-treated with Valproic Acid co-treated with the compound co-treated with 4-(5-benzo(1,3)dioxol-5-yl-4-pyridin-2-yl-1H-imidazol-2-yl)benzamide] results in increased expression of KLF15 mRNA (PMID 27188386)
- [NOG protein co-treated with Valproic Acid co-treated with the compound co-treated with 4-(5-benzo(1,3)dioxol-5-yl-4-pyridin-2-yl-1H-imidazol-2-yl)benzamide] results in decreased expression of KLF3 mRNA (PMID 27188386)
- [NOG protein co-treated with entinostat co-treated with the compound co-treated with 4-(5-benzo(1,3)dioxol-5-yl-4-pyridin-2-yl-1H-imidazol-2-yl)benzamide] results in decreased expression of KLF3-AS1 mRNA (PMID 27188386)
- [NOG protein co-treated with Panobinostat co-treated with the compound co-treated with 4-(5-benzo(1,3)dioxol-5-yl-4-pyridin-2-yl-1H-imidazol-2-yl)benzamide] results in decreased expression of KLF3-AS1 mRNA (PMID 27188386)
- [NOG protein co-treated with p-Chloromercuribenzoic Acid co-treated with the compound co-treated with 4-(5-benzo(1,3)dioxol-5-yl-4-pyridin-2-yl-1H-imidazol-2-yl)benzamide] results in decreased expression of KLF3-AS1 mRNA (PMID 27188386)
- [NOG protein co-treated with Phenylmercuric Acetate co-treated with the compound co-treated with 4-(5-benzo(1,3)dioxol-5-yl-4-pyridin-2-yl-1H-imidazol-2-yl)benzamide] results in decreased expression of KLF3-AS1 mRNA (PMID 27188386)
- [NOG protein co-treated with Valproic Acid co-treated with the compound co-treated with 4-(5-benzo(1,3)dioxol-5-yl-4-pyridin-2-yl-1H-imidazol-2-yl)benzamide] results in decreased expression of KLF3-AS1 mRNA (PMID 27188386)
- [NOG protein co-treated with entinostat co-treated with the compound co-treated with 4-(5-benzo(1,3)dioxol-5-yl-4-pyridin-2-yl-1H-imidazol-2-yl)benzamide] results in increased expression of KLF4 mRNA (PMID 27188386)
- [NOG protein co-treated with Panobinostat co-treated with the compound co-treated with 4-(5-benzo(1,3)dioxol-5-yl-4-pyridin-2-yl-1H-imidazol-2-yl)benzamide] results in increased expression of KLF4 mRNA (PMID 27188386)
- [NOG protein co-treated with Valproic Acid co-treated with the compound co-treated with 4-(5-benzo(1,3)dioxol-5-yl-4-pyridin-2-yl-1H-imidazol-2-yl)benzamide] results in increased expression of KLF4 mRNA (PMID 27188386)
- [NOG protein co-treated with belinostat co-treated with the compound co-treated with 4-(5-benzo(1,3)dioxol-5-yl-4-pyridin-2-yl-1H-imidazol-2-yl)benzamide] results in increased expression of KLF5 mRNA (PMID 27188386)
- [NOG protein co-treated with mercuric bromide co-treated with the compound co-treated with 4-(5-benzo(1,3)dioxol-5-yl-4-pyridin-2-yl-1H-imidazol-2-yl)benzamide] results in increased expression of KLF5 mRNA (PMID 27188386)
- [NOG protein co-treated with Panobinostat co-treated with the compound co-treated with 4-(5-benzo(1,3)dioxol-5-yl-4-pyridin-2-yl-1H-imidazol-2-yl)benzamide] results in increased expression of KLF5 mRNA (PMID 27188386)
- [NOG protein co-treated with p-Chloromercuribenzoic Acid co-treated with the compound co-treated with 4-(5-benzo(1,3)dioxol-5-yl-4-pyridin-2-yl-1H-imidazol-2-yl)benzamide] results in increased expression of KLF5 mRNA (PMID 27188386)
- [NOG protein co-treated with Phenylmercuric Acetate co-treated with the compound co-treated with 4-(5-benzo(1,3)dioxol-5-yl-4-pyridin-2-yl-1H-imidazol-2-yl)benzamide] results in increased expression of KLF5 mRNA (PMID 27188386)
- [NOG protein co-treated with trichostatin A co-treated with the compound co-treated with 4-(5-benzo(1,3)dioxol-5-yl-4-pyridin-2-yl-1H-imidazol-2-yl)benzamide] results in increased expression of KLF5 mRNA (PMID 27188386)
- [NOG protein co-treated with Valproic Acid co-treated with the compound co-treated with 4-(5-benzo(1,3)dioxol-5-yl-4-pyridin-2-yl-1H-imidazol-2-yl)benzamide] results in increased expression of KLF5 mRNA (PMID 27188386)
- [NOG protein co-treated with mercuric bromide co-treated with the compound co-treated with 4-(5-benzo(1,3)dioxol-5-yl-4-pyridin-2-yl-1H-imidazol-2-yl)benzamide] results in increased expression of KLF6 mRNA (PMID 27188386)
- [NOG protein co-treated with Panobinostat co-treated with the compound co-treated with 4-(5-benzo(1,3)dioxol-5-yl-4-pyridin-2-yl-1H-imidazol-2-yl)benzamide] results in increased expression of KLF6 mRNA (PMID 27188386)
- [NOG protein co-treated with Phenylmercuric Acetate co-treated with the compound co-treated with 4-(5-benzo(1,3)dioxol-5-yl-4-pyridin-2-yl-1H-imidazol-2-yl)benzamide] results in increased expression of KLF6 mRNA (PMID 27188386)
- [NOG protein co-treated with trichostatin A co-treated with the compound co-treated with 4-(5-benzo(1,3)dioxol-5-yl-4-pyridin-2-yl-1H-imidazol-2-yl)benzamide] results in increased expression of KLF6 mRNA (PMID 27188386)
- [NOG protein co-treated with Valproic Acid co-treated with the compound co-treated with 4-(5-benzo(1,3)dioxol-5-yl-4-pyridin-2-yl-1H-imidazol-2-yl)benzamide] results in increased expression of KLF6 mRNA (PMID 27188386)
- [NOG protein co-treated with belinostat co-treated with the compound co-treated with 4-(5-benzo(1,3)dioxol-5-yl-4-pyridin-2-yl-1H-imidazol-2-yl)benzamide] results in increased expression of KLF9 mRNA (PMID 27188386)
- [NOG protein co-treated with entinostat co-treated with the compound co-treated with 4-(5-benzo(1,3)dioxol-5-yl-4-pyridin-2-yl-1H-imidazol-2-yl)benzamide] results in increased expression of KLF9 mRNA (PMID 27188386)
- [NOG protein co-treated with mercuric bromide co-treated with the compound co-treated with 4-(5-benzo(1,3)dioxol-5-yl-4-pyridin-2-yl-1H-imidazol-2-yl)benzamide] results in increased expression of KLF9 mRNA (PMID 27188386)
- [NOG protein co-treated with p-Chloromercuribenzoic Acid co-treated with the compound co-treated with 4-(5-benzo(1,3)dioxol-5-yl-4-pyridin-2-yl-1H-imidazol-2-yl)benzamide] results in increased expression of KLF9 mRNA (PMID 27188386)
- [NOG protein co-treated with Phenylmercuric Acetate co-treated with the compound co-treated with 4-(5-benzo(1,3)dioxol-5-yl-4-pyridin-2-yl-1H-imidazol-2-yl)benzamide] results in increased expression of KLF9 mRNA (PMID 27188386)
- [NOG protein co-treated with Valproic Acid co-treated with the compound co-treated with 4-(5-benzo(1,3)dioxol-5-yl-4-pyridin-2-yl-1H-imidazol-2-yl)benzamide] results in increased expression of KLF9 mRNA (PMID 27188386)
- [NOG protein co-treated with entinostat co-treated with the compound co-treated with 4-(5-benzo(1,3)dioxol-5-yl-4-pyridin-2-yl-1H-imidazol-2-yl)benzamide] results in increased expression of KLHDC7A mRNA (PMID 27188386)
- [NOG protein co-treated with Phenylmercuric Acetate co-treated with the compound co-treated with 4-(5-benzo(1,3)dioxol-5-yl-4-pyridin-2-yl-1H-imidazol-2-yl)benzamide] results in increased expression of KLHDC7A mRNA (PMID 27188386)
- [NOG protein co-treated with Valproic Acid co-treated with the compound co-treated with 4-(5-benzo(1,3)dioxol-5-yl-4-pyridin-2-yl-1H-imidazol-2-yl)benzamide] results in increased expression of KLHDC7A mRNA (PMID 27188386)
- [NOG protein co-treated with entinostat co-treated with the compound co-treated with 4-(5-benzo(1,3)dioxol-5-yl-4-pyridin-2-yl-1H-imidazol-2-yl)benzamide] results in decreased expression of KLHDC8A mRNA (PMID 27188386)
- [NOG protein co-treated with mercuric bromide co-treated with the compound co-treated with 4-(5-benzo(1,3)dioxol-5-yl-4-pyridin-2-yl-1H-imidazol-2-yl)benzamide] results in decreased expression of KLHDC8A mRNA (PMID 27188386)
- [NOG protein co-treated with p-Chloromercuribenzoic Acid co-treated with the compound co-treated with 4-(5-benzo(1,3)dioxol-5-yl-4-pyridin-2-yl-1H-imidazol-2-yl)benzamide] results in decreased expression of KLHDC8A mRNA (PMID 27188386)
- [NOG protein co-treated with Phenylmercuric Acetate co-treated with the compound co-treated with 4-(5-benzo(1,3)dioxol-5-yl-4-pyridin-2-yl-1H-imidazol-2-yl)benzamide] results in decreased expression of KLHDC8A mRNA (PMID 27188386)
- [NOG protein co-treated with trichostatin A co-treated with the compound co-treated with 4-(5-benzo(1,3)dioxol-5-yl-4-pyridin-2-yl-1H-imidazol-2-yl)benzamide] results in decreased expression of KLHDC8A mRNA (PMID 27188386)
- [NOG protein co-treated with Valproic Acid co-treated with the compound co-treated with 4-(5-benzo(1,3)dioxol-5-yl-4-pyridin-2-yl-1H-imidazol-2-yl)benzamide] results in decreased expression of KLHDC8A mRNA (PMID 27188386)
- [NOG protein co-treated with Valproic Acid co-treated with the compound co-treated with 4-(5-benzo(1,3)dioxol-5-yl-4-pyridin-2-yl-1H-imidazol-2-yl)benzamide] results in decreased expression of KLHDC8B mRNA (PMID 27188386)
- [NOG protein co-treated with p-Chloromercuribenzoic Acid co-treated with the compound co-treated with 4-(5-benzo(1,3)dioxol-5-yl-4-pyridin-2-yl-1H-imidazol-2-yl)benzamide] results in decreased expression of KLHDC9 mRNA (PMID 27188386)
- [NOG protein co-treated with Phenylmercuric Acetate co-treated with the compound co-treated with 4-(5-benzo(1,3)dioxol-5-yl-4-pyridin-2-yl-1H-imidazol-2-yl)benzamide] results in decreased expression of KLHL13 mRNA (PMID 27188386)
- [NOG protein co-treated with trichostatin A co-treated with the compound co-treated with 4-(5-benzo(1,3)dioxol-5-yl-4-pyridin-2-yl-1H-imidazol-2-yl)benzamide] results in decreased expression of KLHL13 mRNA (PMID 27188386)
- [NOG protein co-treated with entinostat co-treated with the compound co-treated with 4-(5-benzo(1,3)dioxol-5-yl-4-pyridin-2-yl-1H-imidazol-2-yl)benzamide] results in increased expression of KLHL14 mRNA (PMID 27188386)
- [NOG protein co-treated with Phenylmercuric Acetate co-treated with the compound co-treated with 4-(5-benzo(1,3)dioxol-5-yl-4-pyridin-2-yl-1H-imidazol-2-yl)benzamide] results in increased expression of KLHL14 mRNA (PMID 27188386)
- [NOG protein co-treated with trichostatin A co-treated with the compound co-treated with 4-(5-benzo(1,3)dioxol-5-yl-4-pyridin-2-yl-1H-imidazol-2-yl)benzamide] results in decreased expression of KLHL14 mRNA (PMID 27188386)
- [NOG protein co-treated with Valproic Acid co-treated with the compound co-treated with 4-(5-benzo(1,3)dioxol-5-yl-4-pyridin-2-yl-1H-imidazol-2-yl)benzamide] results in decreased expression of KLHL14 mRNA (PMID 27188386)
- [NOG protein co-treated with entinostat co-treated with the compound co-treated with 4-(5-benzo(1,3)dioxol-5-yl-4-pyridin-2-yl-1H-imidazol-2-yl)benzamide] results in increased expression of KLHL18 mRNA (PMID 27188386)
- [NOG protein co-treated with trichostatin A co-treated with the compound co-treated with 4-(5-benzo(1,3)dioxol-5-yl-4-pyridin-2-yl-1H-imidazol-2-yl)benzamide] results in decreased expression of KLHL2 mRNA (PMID 27188386)
- [NOG protein co-treated with mercuric bromide co-treated with the compound co-treated with 4-(5-benzo(1,3)dioxol-5-yl-4-pyridin-2-yl-1H-imidazol-2-yl)benzamide] results in increased expression of KLHL21 mRNA (PMID 27188386)
- [NOG protein co-treated with p-Chloromercuribenzoic Acid co-treated with the compound co-treated with 4-(5-benzo(1,3)dioxol-5-yl-4-pyridin-2-yl-1H-imidazol-2-yl)benzamide] results in increased expression of KLHL21 mRNA (PMID 27188386)

Compound: dorsomorphin (MeSH C516138)
